Organism: Staphylococcus aureus (strain JH1)

Sub-pathway: L-valine from pyruvate
Step 2 of 4: Ketol-acid reductoisomerase (NADP(+)), gene ilvC (SaurJH1_2130), UniProt A6U3E1, EC 1.1.1.86
  (2R)-2,3-dihydroxy-3-methylbutanoate + NADP(+) = (2S)-2-acetolactate + NADPH + H(+) [RHEA:22068]
  (2R,3R)-2,3-dihydroxy-3-methylpentanoate + NADP(+) = (S)-2-ethyl-2-hydroxy-3-oxobutanoate + NADPH + H(+) [RHEA:13493]
  Cofactors: Mg(2+)
  Function: Involved in the biosynthesis of branched-chain amino acids (BCAA). Catalyzes an alkyl-migration followed by a ketol-acid reduction of (S)-2-acetolactate (S2AL) to yield (R)-2,3-dihydroxy-isovalerate. In the isomerase reaction, S2AL is rearranged via a Mg-dependent methyl migration to produce 3-hydroxy-3-methyl-2-ketobutyrate (HMKB). In the reductase reaction, this 2-ketoacid undergoes a metal-dependent reduction by NADPH to yield (R)-2,3-dihydroxy-isovalerate.
  Evidence for the pathway: by sequence model
Step 3 of 4: Dihydroxy-acid dehydratase, gene ilvD (SaurJH1_2127), UniProt A6U3D8, EC 4.2.1.9
  (2R)-2,3-dihydroxy-3-methylbutanoate => 3-methyl-2-oxobutanoate + H2O [RHEA:24809]
  (2R,3R)-2,3-dihydroxy-3-methylpentanoate => (S)-3-methyl-2-oxopentanoate + H2O [RHEA:27694]
  Cofactors: [2Fe-2S] cluster, Mg(2+)
  Evidence for the pathway: by sequence model

Pathway: L-valine biosynthesis (amino-acid biosynthesis) in Staphylococcus aureus (strain JH1).
